MNXR177401: RXN-9082.c

Reaction: 2''-O-alpha-L-rhamnosylisoorietin + a non rhamnosylated rhamnosyl acceptor = an L-rhamonsylated rhamnosyl acceptor + orientin
Not balanced or not checked.
Compounds:
- 2''-O-alpha-L-rhamnosylisoorietin (MNXM101533; chebi:70203), C27H30O15, charge 0, SMILES C[C@@H]1O[C@@H](O[C@@H]2[C@@H](O)[C@H](O)[C@@H](CO)O[C@H]2C2=C(O)C=C3OC(C4=CC(O)=C(O)C=C4)=CC(=O)C3=C2O)[C@H](O)[C@H](O)[C@H]1O
- a non rhamnosylated rhamnosyl acceptor (MNXM8945; metacycM:Non-Rhamonsylated-Rhamnosyl-Acceptors), H4O*, charge 0, SMILES [H]O[*]([H])([H])[H]
- an L-rhamonsylated rhamnosyl acceptor (MNXM21564; metacycM:Rhamonsylated-Rhamonsyl-Acceptors), C6H11O5*, charge 0, SMILES [*]OC1O[C@@H](C)[C@H](O)[C@@H](O)[C@H]1O
- orientin (MNXM741608; chebi:7781), C21H20O11, charge 0, SMILES O=C1C=C(C2=CC(O)=C(O)C=C2)OC2=C([C@@H]3O[C@H](CO)[C@@H](O)[C@H](O)[C@H]3O)C(O)=CC(O)=C12
EC numbers: 2.4.1.-

The same reaction in each source database:
- ModelSEED rxn25360 (RXN-9082.c): Orientin + Rhamonsylated-Rhamonsyl-Acceptors = Isoorientin 2''-O-rhamnoside + Non-Rhamonsylated-Rhamnosyl-Acceptors
